EC 2.1.1.220: tRNA (adenine(58)-N(1))-methyltransferase

Reaction catalysed:
- adenosine(58) in tRNA + S-adenosyl-L-methionine = N(1)-methyladenosine(58) in tRNA + S-adenosyl-L-homocysteine + H(+)
Other names: tRNA (m(1)A(58)) methyltransferase; tRNA m(1)A(58) methyltransferase
Comments:
- The enzyme specifically methylates adenine(58) in tRNA.
- The methylation of A(58) is critical for maintaining the stability of initiator tRNA(Met) in yeast.
- Formerly EC 2.1.1.36.
Class: Transferases (EC 2.-.-.-) > Transferring one-carbon groups (EC 2.1.-.-) > Methyltransferases (EC 2.1.1.-)
Rhea reactions: adenosine(58) in tRNA + S-adenosyl-L-methionine = N(1)-methyladenosine(58) in tRNA + S-adenosyl-L-homocysteine + H(+) (RHEA:43152)

Swiss-Prot proteins (22 in 21 organisms):
- Aspergillus fumigatus (strain ATCC MYA-4609 / CBS 101355 / FGSC A1100 / Af293) (Neosartorya fumigata): trm61 (Q4WUT7)
- Aspergillus oryzae (strain ATCC 42149 / RIB 40) (Yellow koji mold): trm61 (Q2U3W4)
- Bos taurus (Bovine): TRMT61A (A6H791)
- Candida albicans (strain SC5314 / ATCC MYA-2876) (Yeast): TRM61 (Q5A416)
- Candida glabrata (strain ATCC 2001 / BCRC 20586 / JCM 3761 / NBRC 0622 / NRRL Y-65 / CBS 138) (Yeast) (Nakaseomyces glabratus): TRM61 (Q6FL77)
- Cryptococcus deneoformans (strain B-3501A) (Cryptococcus neoformans var. neoformans serotype D): TRM61 (P0CS09)
- Cryptococcus deneoformans (strain JEC21 / ATCC MYA-565) (Cryptococcus neoformans var. neoformans serotype D): TRM61 (P0CS08)
- Debaryomyces hansenii (strain ATCC 36239 / CBS 767 / BCRC 21394 / JCM 1990 / NBRC 0083 / IGC 2968) (Yeast) (Torulaspora hansenii): TRM61 (Q6BX32)
- Dictyostelium discoideum (Social amoeba): trmt61a (Q86JJ0)
- Eremothecium gossypii (strain ATCC 10895 / CBS 109.51 / FGSC 9923 / NRRL Y-1056) (Yeast) (Ashbya gossypii): TRM61 (Q755M8)
- Homo sapiens (Human): TRMT61B (Q9BVS5), TRMT61A (Q96FX7)
- Kluyveromyces lactis (strain ATCC 8585 / CBS 2359 / DSM 70799 / NBRC 1267 / NRRL Y-1140 / WM37) (Yeast) (Candida sphaerica): TRM61 (Q6CN53)
- Mus musculus (Mouse): Trmt61a (Q80XC2)
- Mycobacterium tuberculosis (strain ATCC 25618 / H37Rv): trmI (P9WFZ1)
- Mycobacterium tuberculosis (strain CDC 1551 / Oshkosh): trmI (P9WFZ0)
- Rattus norvegicus (Rat): Trmt61a (Q6AY46)
- Saccharomyces cerevisiae (strain ATCC 204508 / S288c) (Baker's yeast): GCD14 (P46959)
- Schizosaccharomyces pombe (strain 972 / ATCC 24843) (Fission yeast): cpd1 (O14307)
- Thermus thermophilus (strain ATCC 27634 / DSM 579 / HB8): trmI (Q5SKN4)
- Thermus thermophilus (strain ATCC BAA-163 / DSM 7039 / HB27): trmI (Q8GBB2)
- Yarrowia lipolytica (strain CLIB 122 / E 150) (Yeast) (Candida lipolytica): TRM61 (Q6C0P9)
